A schematic diagram showing our conclusion that O2.− is locally produced from Nox4 in the SR of CAMs in response to M1 receptor activation and that this local O2.− production is regulated by cADPR-RyR-Ca2+signaling pathway
LOCAL PRODUCTION OF O2.− BY NAD(P)H OXIDASE IN THE SARCOPLASMIC RETICULUM OF CORONARY ARTERIAL MYOCYTES: cADPR-MEDIATED Ca2+ REGULATION. Fan Zhang, et al. Cell Signal. ;20(4):637-644. PMC2682727, F7

A schematic diagram showing our conclusion that O2.− is locally produced from Nox4 in the SR of CAMs in response to M1 receptor activation and that this local O2.− production is regulated by cADPR-RyR-Ca2+signaling pathway. Given the great sensitivity of RyRs to redox changes, increased local O2.− level may enhance the activation of these receptors, leading to a feed forward regulation of both redox and Ca2+signaling in CAMs.

Possible Homo sapiens genes, matched automatically to the figure's text: RYR1, CD38, NOX4
